3-amino-5-hydroxybenzoate synthase (EC 4.2.1.144): catalytic mechanism

Catalyzes the dehydration and aromatization of 5-amino- 5-deoxy-3-dehydroshikimate (aminoDHS) to 3-amino-5-hydroxybenzoate (AHBA), a compound that then serves as the starter unit for the assembly of a polyketide during the biosynthesis of rifamycin B and other ansamycin antibiotics. Cannot utilize 5-deoxy-5-amino-3- dehydroquinate (aminoDHQ), 5-deoxy-5-aminoshikimate (aminoSA), quinate, 3-dehydroquinate, or 3-dehydroshikimate (DHS) as substrate. In a complex with RifL, RifK may have a second function in the AHBA pathway, acting as a transaminase introducing the nitrogen into the first pathway intermediate, UDP-3-keto-D-glucose, to give UDP-kanosamine. Appears to use glutamine as the nitrogen donor; NH4+ or asparagine are 30% less effective as nitrogen donors and neither glutamate nor aspartate show activity.
Reference protein: 3-amino-5-hydroxybenzoate synthase, rifK (O52552) of Amycolatopsis mediterranei (strain S699) (Nocardia mediterranei)
Reaction: 5-amino-5-deoxy-3-dehydroshikimic acid zwitterion (CHEBI:71963) => 3-amino-5-hydroxybenzoate (CHEBI:71959) + water (CHEBI:15377) + hydron (CHEBI:15378)

Catalytic residues:
- Lys188 (Lys188 in PDB 1b9h chain A, CATH 3.40.640.10): covalent catalysis, proton shuttle (general acid/base)
- Asp159 (Asp159 in PDB 1b9h chain A, CATH 3.40.640.10): electrostatic stabiliser
- Phe88 (Phe88 in PDB 1b9h chain A, CATH 3.40.640.10): electrostatic stabiliser
- His162 (His162 in PDB 1b9h chain A, CATH 3.40.640.10): steric role
- Gln185 (Gln185 in PDB 1b9h chain A, CATH 3.40.640.10): proton shuttle (general acid/base)
- Arg219 (Arg219 in PDB 1b9h chain A, CATH 3.40.640.10): steric role
- Tyr226 (Tyr226 in PDB 1b9h chain A, CATH 3.40.640.10): steric role
- Arg236 (Arg236 in PDB 1b9h chain A, CATH 3.40.640.10): steric role

Mechanism proposal 1 (rating 3 of 3): The aromatization of aminoDHS to AHBA involves the formation of a Schiff base between the substrate and PLP (and eventually between Lys188 and PLP to eliminate the final product), and several proton transfer steps; that is, (1) abstraction of the C-5 proton, (2) protonation of 4-OH to make it a better leaving group, (3) protonation of the C-3 carbonyl group as part of the enolisation and (4) abstraction of the pro-6S proton. A modelled structure of AHBA synthase with bound substrate shows that the Lys-188 eta-amino group is positioned in proximity to 4-OH, H-5 and H-6S, and it is proposed that this residue mediates sequentially the steps (1), (2) and (4). However, it is too far removed from 3-O to catalyse step (3) and no other amino acid is close enough to catalyse this protonation directly. Instead, it is proposed that Q185 assists in the elimination of the protonated 4-OH as water and then the transfer of a proton from this water molecule to 3-O in a relay mechanism.
Step 1. 
References: 3-Amino-5-hydroxybenzoic acid synthase, the terminal enzyme in the formation of the precursor of mC7N units in rifamycin and related antibiotics. (PMID:9497318); Crystal Structure of 3-Amino-5-hydroxybenzoic Acid (AHBA) Synthase†,‡ (PMID:10433690); The biosynthesis of 3-amino-5-hydroxybenzoic acid (AHBA), the precursor of mC7N units in ansamycin and mitomycin antibiotics: a review (PMID:21081954)
